Organism: Homo sapiens

Ligands in cell-cell communication lists:
1. PTPN6 (Tyrosine-protein phosphatase non-receptor type 6): listed by CellTalkDB, LIANA consensus; PMID 28606940
2. SHP1: listed by LRdb; PMID 28606940

Receptor: CLEC12A
Protein name: C-type lectin domain family 12 member A